iB21_1397: Arginine and Proline Metabolism
Organism: Escherichia coli BL21(DE3)
41 reactions and 41 genes.

1. Aminopeptidase (pro-gly)
   H2O + L-Prolinylglycine -> Glycine + L-Proline  (cytosol)
   Genes: pepA or pepD or pepB or pepN
   Rhea 28802, 28799; MetaNetX MNXR95829

2. Proline dehydrogenase, EC 1.5.-.-, 1.5.99.8
   Flavin adenine dinucleotide oxidized + L-Proline -> 1-Pyrroline-5-carboxylate + Flavin adenine dinucleotide reduced + H+  (cytosol)
   Genes: putA
   Rhea 26124, 26127; KEGG R10507; MetaNetX MNXR103187

3. 1-pyrroline-5-carboxylate dehydrogenase, EC 1.5.1.12, 1.2.1.88
   1-Pyrroline-5-carboxylate + 2 H2O + Nicotinamide adenine dinucleotide -> L-Glutamate + H+ + Nicotinamide adenine dinucleotide - reduced  (cytosol)
   Genes: putA
   Rhea 16417, 16418; KEGG R00707; MetaNetX MNXR102301

4. N-acetylglutamate synthase, EC 2.3.1.1
   Acetyl-CoA + L-Glutamate -> N-Acetyl-L-glutamate + Coenzyme A + H+  (cytosol)
   Genes: argA
   Rhea 24295, 24292; KEGG R00259; MetaNetX MNXR95259

5. Acetylglutamate kinase, EC 2.7.2.8
   N-Acetyl-L-glutamate + ATP -> N-Acetyl-L-glutamyl 5-phosphate + ADP  (cytosol)
   Genes: argB
   Rhea 14632, 14631; KEGG R02649; MetaNetX MNXR95256

6. N-acetyl-g-glutamyl-phosphate reductase, EC 1.2.1.38
   N-Acetyl-L-glutamate 5-semialdehyde + Nicotinamide adenine dinucleotide phosphate + Phosphate <-> N-Acetyl-L-glutamyl 5-phosphate + H+ + Nicotinamide adenine dinucleotide phosphate - reduced  (cytosol)
   Genes: argC
   Rhea 21590, 21591; KEGG R03443; MetaNetX MNXR95530

7. Acetylornithine transaminase, EC 2.6.1.11
   N2-Acetyl-L-ornithine + 2-Oxoglutarate <-> N-Acetyl-L-glutamate 5-semialdehyde + L-Glutamate  (cytosol)
   Genes: astC or argD
   Rhea 18051, 18050; KEGG R02283; MetaNetX MNXR95388

8. N-acetylornithine deacetylase
   N-Acetyl-L-glutamate 5-semialdehyde + H2O -> Acetate + L-Glutamate 5-semialdehyde  (cytosol)
   Genes: argE
   Rhea 30505, 30503; MetaNetX MNXR101860

9. L-glutamate 5-semialdehyde dehydratase (spontaneous)
   L-Glutamate 5-semialdehyde -> 1-Pyrroline-5-carboxylate + H2O + H+  (cytosol)
   Genes: none (spontaneous)
   Rhea 28237, 28234; KEGG R03314; MetaNetX MNXR99897

10. Pyrroline-5-carboxylate reductase, EC 1.5.1.2
   1-Pyrroline-5-carboxylate + 2 H+ + Nicotinamide adenine dinucleotide phosphate - reduced -> Nicotinamide adenine dinucleotide phosphate + L-Proline  (cytosol)
   Genes: proC
   Rhea 14111, 14112; KEGG R01251; MetaNetX MNXR102302

11. Glutamate 5-kinase, EC 2.7.2.11
   ATP + L-Glutamate -> ADP + L-Glutamate 5-phosphate  (cytosol)
   Genes: proB
   Rhea 14878, 14880; KEGG R00239; MetaNetX MNXR100277

12. Glutamate-5-semialdehyde dehydrogenase, EC 1.2.1.41
   L-Glutamate 5-phosphate + H+ + Nicotinamide adenine dinucleotide phosphate - reduced -> L-Glutamate 5-semialdehyde + Nicotinamide adenine dinucleotide phosphate + Phosphate  (cytosol)
   Genes: proA
   Rhea 19541, 19543; KEGG R03313; MetaNetX MNXR99896

13. 2-keto-4-methylthiobutyrate transamination, EC 2.6.1.57, 2.6.1.5
   2-keto-4-methylthiobutyrate + L-Glutamate -> 2-Oxoglutarate + L-Methionine  (cytosol)
   Genes: tyrB
   Rhea 25799, 25797; KEGG R07396; MetaNetX MNXR95923

14. 4-aminobutyrate transaminase, EC 2.6.1.19
   4-Aminobutanoate + 2-Oxoglutarate -> L-Glutamate + Succinic semialdehyde  (cytosol)
   Genes: gabT or puuE
   Rhea 23353, 23352; KEGG R01648; MetaNetX MNXR95186

15. Gamma-hydroxybutyrate dehydrogenase (NADH), EC 1.1.1.61
   H+ + Nicotinamide adenine dinucleotide - reduced + Succinic semialdehyde <-> Gamma-hydroxybutyrate + Nicotinamide adenine dinucleotide  (cytosol)
   Genes: yihU
   Rhea 23948, 23950; KEGG R01644; MetaNetX MNXR100140

16. Succinate-semialdehyde dehydrogenase (NAD), EC 1.2.1.16, 1.2.1.24
   H2O + Nicotinamide adenine dinucleotide + Succinic semialdehyde -> 2 H+ + Nicotinamide adenine dinucleotide - reduced + Succinate  (cytosol)
   Genes: sad
   Rhea 13218, 13219; KEGG R00713; MetaNetX MNXR104540

17. Succinate-semialdehyde dehydrogenase (NADP), EC 1.2.1.79, 1.2.1.16
   H2O + Nicotinamide adenine dinucleotide phosphate + Succinic semialdehyde -> 2 H+ + Nicotinamide adenine dinucleotide phosphate - reduced + Succinate  (cytosol)
   Genes: gabD or sad
   Rhea 13216, 13215; KEGG R00714; MetaNetX MNXR104541

18. Putrescine Transaminase, EC 2.6.1.29, 2.6.1.82
   2-Oxoglutarate + Putrescine -> 4-Aminobutanal + L-Glutamate  (cytosol)
   Genes: ygjG
   Rhea 23817, 23819; KEGG R01155; MetaNetX MNXR103337

19. Aminobutyraldehyde dehydrogenase, EC 1.2.1.19, 1.2.1.3, 1.2.1.-
   4-Aminobutanal + H2O + Nicotinamide adenine dinucleotide -> 4-Aminobutanoate + 2 H+ + Nicotinamide adenine dinucleotide - reduced  (cytosol)
   Genes: ydcW
   Rhea 19108, 19105; KEGG R02549; MetaNetX MNXR95191

20. Succinylornithine transaminase, EC 2.6.1.81
   2-Oxoglutarate + N2-Succinyl-L-ornithine -> L-Glutamate + N2-Succinyl-L-glutamate 5-semialdehyde  (cytosol)
   Genes: astC
   Rhea 16954, 16953; KEGG R04217; MetaNetX MNXR104477

21. Succinylglutamic semialdehyde dehydrogenase, EC 1.2.1.71
   H2O + Nicotinamide adenine dinucleotide + N2-Succinyl-L-glutamate 5-semialdehyde -> 2 H+ + Nicotinamide adenine dinucleotide - reduced + N2-Succinyl-L-glutamate  (cytosol)
   Genes: astD
   Rhea 10813, 10812; KEGG R05049; MetaNetX MNXR104368

22. Succinylglutamate desuccinylase, EC 3.5.1.96
   H2O + N2-Succinyl-L-glutamate -> L-Glutamate + Succinate  (cytosol)
   Genes: astE
   Rhea 15170, 15172; KEGG R00411; MetaNetX MNXR104362

23. Arginine decarboxylase, EC 4.1.1.19
   L-Arginine + H+ -> Agmatine + CO2  (periplasm)
   Genes: speA
   Rhea 17641, 17642; KEGG R00566; MetaNetX MNXR95940

24. Carbamoyl-phosphate synthase (glutamine-hydrolysing), EC 6.3.5.5
   2 ATP + L-Glutamine + H2O + Bicarbonate -> 2 ADP + Carbamoyl phosphate + L-Glutamate + 2 H+ + Phosphate  (cytosol)
   Genes: carA and carB
   Rhea 18635, 18633; KEGG R00575; MetaNetX MNXR96485

25. Ornithine carbamoyltransferase, EC 2.1.3.3
   Carbamoyl phosphate + Ornithine <-> L-Citrulline + H+ + Phosphate  (cytosol)
   Genes: argI
   Rhea 19514, 19516; KEGG R01398; MetaNetX MNXR102137

26. Argininosuccinate synthase, EC 6.3.4.5
   L-Aspartate + ATP + L-Citrulline -> AMP + N(omega)-(L-Arginino)succinate + H+ + Diphosphate  (cytosol)
   Genes: argG
   Rhea 10933, 10935; KEGG R01954; MetaNetX MNXR138060

27. Argininosuccinate lyase, EC 4.3.2.1
   N(omega)-(L-Arginino)succinate <-> L-Arginine + Fumarate  (cytosol)
   Genes: argH
   Rhea 24021, 24020; KEGG R01086; MetaNetX MNXR138059

28. Arginine decarboxylase, EC 4.1.1.19
   L-Arginine + H+ -> Agmatine + CO2  (cytosol)
   Genes: adiA
   Rhea 17641, 17642; KEGG R00566; MetaNetX MNXR95940

29. Agmatinase, EC 3.5.3.11
   Agmatine + H2O -> Putrescine + Urea  (cytosol)
   Genes: speB
   Rhea 13929, 13931; KEGG R01157; MetaNetX MNXR95554

30. Spermidine synthase, EC 2.5.1.16
   S-Adenosylmethioninamine + Putrescine -> 5-Methylthioadenosine + H+ + Spermidine  (cytosol)
   Genes: speE
   Rhea 12724, 12721; KEGG R01920; MetaNetX MNXR95860

31. Methylthioadenosine nucleosidase, EC 3.2.2.9, 3.2.2.16
   5-Methylthioadenosine + H2O -> 5-Methylthio-D-ribose + Adenine  (cytosol)
   Genes: mtn
   Rhea 13620, 13619; KEGG R01401; MetaNetX MNXR101744

32. Glutathionylspermidine synthetase, EC 6.3.1.8, 6.3.1.9
   ATP + Reduced glutathione + Spermidine -> ADP + Glutathionylspermidine + H+ + Phosphate  (cytosol)
   Genes: gsp
   Rhea 21272, 21273; KEGG R01917; MetaNetX MNXR100438

33. Glutathionylspermidine amidase, EC 3.5.1.-, 3.5.1.78
   Glutathionylspermidine + H2O -> Reduced glutathione + Spermidine  (cytosol)
   Genes: gsp
   Rhea 17175, 17173; KEGG R01918; MetaNetX MNXR100437

34. Spermidine acetyltransferase, EC 2.3.1.57
   Acetyl-CoA + Spermidine -> N1-Acetylspermidine + Coenzyme A + H+  (cytosol)
   Genes: speG
   Rhea 28153, 28151; MetaNetX MNXR104491

35. Spermidine acetyltransferase (N8), EC 2.6.1.29, 2.3.1.57
   Acetyl-CoA + Spermidine -> Coenzyme A + H+ + N8-Acetylspermidine  (cytosol)
   Genes: speG
   Rhea 28272, 28273; MetaNetX MNXR104492

36. Arginine succinyltransferase, EC 2.3.1.109
   L-Arginine + Succinyl-CoA -> Coenzyme A + H+ + N2-Succinyl-L-arginine  (cytosol)
   Genes: astA
   Rhea 15185, 15187; KEGG R00832; MetaNetX MNXR96115

37. Succinylarginine dihydrolase, EC 3.5.3.23
   2 H2O + 2 H+ + N2-Succinyl-L-arginine -> CO2 + 2 Ammonium + N2-Succinyl-L-ornithine  (cytosol)
   Genes: astB
   Rhea 19534, 19535; KEGG R04189; MetaNetX MNXR104239

38. Acetylornithine deacetylase, EC 3.5.1.16, 3.5.1.14
   N2-Acetyl-L-ornithine + H2O -> Acetate + Ornithine  (cytosol)
   Genes: argE
   Rhea 15941, 15942; KEGG R00669; MetaNetX MNXR95377

39. Ornithine Decarboxylase, EC 4.1.1.17
   H+ + Ornithine -> CO2 + Putrescine  (cytosol)
   Genes: speC or speF
   Rhea 22964, 22967; KEGG R00670; MetaNetX MNXR102209

40. Adenosylmethionine decarboxylase, EC 4.1.1.50
   S-Adenosyl-L-methionine + H+ -> S-Adenosylmethioninamine + CO2  (cytosol)
   Genes: speD
   Rhea 15982, 15983; KEGG R00178; MetaNetX MNXR95455

41. Aminopropylcadaverine synthase, EC 2.5.1.16
   1,5-Diaminopentane + S-Adenosylmethioninamine -> 5-Methylthioadenosine + H+ + N-3-aminopropyl-1,5-diaminopentane  (cytosol)
   Genes: speE
   Rhea 33387, 33389; KEGG R08359; MetaNetX MNXR95867

Genes: speE, pepA, pepD, pepB, pepN, adiA, speA, argH, argG, astA, gabT, puuE, ydcW, argB, argA, carA, carB, argE, astC, argD, speD, speB, argC, proA, proB, yihU, mtn, argI, speC, speF, gsp, putA, proC, ygjG, astB, astE, astD, speG, sad, gabD, tyrB